Reactions and enzymes of one metabolic pathway
1. 2-hydroxy-4-oxobutane-1,2,4-tricarboxylate = (1E,3E)-4-hydroxybuta-1,3-diene-1,2,4-tricarboxylate + H2O
   enzyme:  (EC 4.2.1); 4-oxalomesaconate hydratase (EC 4.2.1.83)
   note: natural substrates
   ids: KEGG R04399; MetaCyc RXN-2463; BRENDA BR48332,BS429677
2. 3,4,5-trihydroxybenzoate + O2 = (1E)-4-oxobut-1-ene-1,2,4-tricarboxylate
   enzyme: gallate dioxygenase (EC 1.13.11.57); protocatechuate 4,5-dioxygenase (EC 1.13.11.8)
   note: natural substrates
   ids: MetaCyc GALLATE-DIOXYGENASE-RXN; BRENDA BR49586
3. 4-carboxy-4-hydroxy-2-oxoadipate = oxaloacetate + pyruvate
   enzyme: 4-hydroxy-4-methyl-2-oxoglutarate aldolase (EC 4.1.3.17) [Saccharomyces cerevisiae S288C YER010C; Arabidopsis thaliana At3g02770, At5g16450, At5g56260]; 4-carboxy-4-hydroxy-2-oxoadipate aldolase (EC 4.1.3.B3)
   note: natural substrates
   ids: KEGG R00350; MetaCyc RXN-2464; SABIO-RK 823; BRENDA BR49932
4. (1E)-4-oxobut-1-ene-1,2,4-tricarboxylate = (1E,3E)-4-hydroxybuta-1,3-diene-1,2,4-tricarboxylate
   enzyme: 4-oxalomesaconate tautomerase (EC 5.3.2.8)
   note: natural substrates
   ids: KEGG R07839; MetaCyc RXN-9983; BRENDA BR49625
Gene names in square brackets are Swiss-Prot proteins with that EC number.

Pathway: gallate degradation I (MetaCyc pathway; reactions matched in BKMS-react)